NAD(+) biosynthesis in Acidovorax sp. (strain JS42)

Class: Cofactor biosynthesis

Sub-pathway: nicotinate D-ribonucleotide from nicotinate
Step 1 of 1: Nicotinate phosphoribosyltransferase, gene pncB (Ajs_2492), UniProt A1W8S8, EC 6.3.4.21
  5-phospho-alpha-D-ribose 1-diphosphate + nicotinate + ATP + H2O = nicotinate beta-D-ribonucleotide + ADP + phosphate + diphosphate [RHEA:36163]
  Function: Catalyzes the synthesis of beta-nicotinate D-ribonucleotide from nicotinate and 5-phospho-D-ribose 1-phosphate at the expense of ATP.
  Evidence for the pathway: by sequence model
